RHEA:44316: 1-dodecanoylglycerol + H2O = dodecanoate + glycerol + H(+)

Participants:
- 1-dodecanoylglycerol [1-monolauroylglycerol]: CHEBI:75539; formula C15H30O4, charge 0; SMILES CCCCCCCCCCCC(=O)OCC(O)CO
- H2O [water]: CHEBI:15377; formula H2O, charge 0; SMILES O
- dodecanoate: CHEBI:18262; formula C12H23O2, charge -1; SMILES CCCCCCCCCCCC(=O)[O-]
- glycerol: CHEBI:17754; formula C3H8O3, charge 0; SMILES OCC(O)CO
- H(+) [hydron]: CHEBI:15378; formula H, charge 1; SMILES [H+]
Reaction SMILES (left to right): CCCCCCCCCCCC(=O)OCC(O)CO.[H]O[H]>>CCCCCCCCCCCC(=O)[O-].OCC(O)CO.[H+]
Status: approved, chemically balanced.
Gene Ontology function: GO:0047372 monoacylglycerol lipase activity
Specific form of: a 1-acylglycerol + H2O = glycerol + a fatty acid + H(+) (RHEA:34019)

Enzymes curated in Swiss-Prot (18 proteins, 10 organisms):
- Homo sapiens (Human): ABHD12, Lysophosphatidylserine lipase ABHD12 (Q8N2K0; physiological direction left-to-right; experimental; PMID:22969151); MGLL, Monoglyceride lipase (Q99685; physiological direction left-to-right; experimental; PMID:22969151, PMID:24368842); ABHD6, Monoacylglycerol lipase ABHD6 (Q9BV23; experimental; PMID:22969151)
- Mycobacterium tuberculosis (strain ATCC 25618 / H37Rv): Rv0183, Monoacylglycerol lipase (O07427; physiological direction left-to-right; experimental; PMID:17784850)
- Bos taurus (Bovine): ABHD12, Lysophosphatidylserine lipase ABHD12 (Q08DW9; by similarity); ABHD6, Monoacylglycerol lipase ABHD6 (Q1LZ86; by similarity)
- Danio rerio (Zebrafish) (Brachydanio rerio): abhd12, Lysophosphatidylserine lipase ABHD12 (Q08C93; by similarity)
- Gallus gallus (Chicken): ABHD12, Lysophosphatidylserine lipase ABHD12 (Q5ZIN0; by similarity)
- Macaca fascicularis (Crab-eating macaque) (Cynomolgus monkey): ABHD12, Lysophosphatidylserine lipase ABHD12 (Q4R766; by similarity)
- Mus musculus (Mouse): Mgll, Monoglyceride lipase (O35678; physiological direction left-to-right; by similarity); Abhd6, Monoacylglycerol lipase ABHD6 (Q8R2Y0; physiological direction left-to-right; by similarity); Abhd12, Lysophosphatidylserine lipase ABHD12 (Q99LR1; by similarity)
- Rattus norvegicus (Rat): Abhd6, Monoacylglycerol lipase ABHD6 (Q5XI64; by similarity); Abhd12, Lysophosphatidylserine lipase ABHD12 (Q6AYT7; by similarity); Mgll, Monoglyceride lipase (Q8R431; by similarity)
- Xenopus laevis (African clawed frog): abhd6-a, Monoacylglycerol lipase abhd6-A (Q6GLL2; by similarity); abhd6-b, Monoacylglycerol lipase abhd6-B (Q7SY73; by similarity)
- Xenopus tropicalis (Western clawed frog) (Silurana tropicalis): abhd12, Lysophosphatidylserine lipase ABHD12 (B4F753; by similarity)

Literature: PMID:30237167, PMID:24368842, PMID:22969151, PMID:17784850
